MNXR204296: reaction in the MetaNetX namespace

Reaction: UDP (MNXM1102128) + N-acetyl-beta-D-glucosaminyl-(1->3)-beta-D-galactosyl-(1->4)-beta-D-glucosylceramide (MNXM1563886) = UDP-N-acetyl-alpha-D-glucosamine (MNXM1104529) + beta-GalCer (MNXM1508560)
Not balanced or not checked.
Compounds:
- UDP (MNXM1102128; chebi:58223), C9H11N2O12P2, charge -3, SMILES O=C1C=CN([C@@H]2O[C@H](COP(=O)([O-])OP(=O)([O-])[O-])[C@@H](O)[C@H]2O)C(=O)N1
- N-acetyl-beta-D-glucosaminyl-(1->3)-beta-D-galactosyl-(1->4)-beta-D-glucosylceramide (MNXM1563886; vmhM:acglcgalgluside_hs), C39H69N2O18*, charge 0, SMILES [*]C(=O)N[C@@H](CO[C@@H]1O[C@H](CO)[C@@H](O[C@@H]2O[C@H](CO)[C@H](O)[C@H](O[C@@H]3O[C@H](CO)[C@@H](O)[C@H](O)[C@H]3NC(C)=O)[C@H]2O)[C@H](O)[C@H]1O)[C@H](O)/C=C/CCCCCCCCCCCCC
- UDP-N-acetyl-alpha-D-glucosamine (MNXM1104529; chebi:57705), C17H25N3O17P2, charge -2, SMILES CC(=O)N[C@H]1[C@@H](OP(=O)([O-])OP(=O)([O-])OC[C@H]2O[C@@H](N3C=CC(=O)NC3=O)[C@H](O)[C@@H]2O)O[C@H](CO)[C@@H](O)[C@@H]1O
- beta-GalCer (MNXM1508560; hmdb:HMDB0249129), C48H93NO8, charge 0, SMILES CCCCCCCCCCCCCC=CC(O)C(COC1OC(CO)C(O)C(O)C1O)NC(=O)CCCCCCCCCCCCCCCCCCCCCCC

The same reaction in each source database:
- VMH B3GNT51g: galactosyl glucosyl ceramide + UDP-N-acetyl-alpha-D-glucosamine(2-) => h + UDP + N-acetyl-beta-D-glucosaminyl-(1->3)-beta-D-galactosyl-(1->4)-beta-D-glucosylceramide
- VMH HMR_0859: galactosyl glucosyl ceramide + UDP-N-acetyl-alpha-D-glucosamine(2-) => h + UDP + N-acetyl-beta-D-glucosaminyl-(1->3)-beta-D-galactosyl-(1->4)-beta-D-glucosylceramide
